Variant: GDF5 mutation
KEGG variant 8200v1, Homo sapiens
Type: Loss of function
Gene: GDF5  growth differentiation factor 5

Variations
  mutations; OmimVar: 601146

Networks
  TGFB signaling (nt06507)

Diseases
  Brachydactyly (H00482)
  Multiple synostosis syndrome (H00484)
  Proximal symphalangism (H00851)
  Acromesomelic dysplasia (H02543)

References
  Gomez-Puerto MC et al. Bone morphogenetic protein receptor signal transduction in human disease. J Pathol 247:9-20 (2019) doi:10.1002/path.5170
  Wu M et al. TGF-beta and BMP signaling in osteoblast, skeletal development, and bone formation, homeostasis and disease. Bone Res 4:16009 (2016) doi:10.1038/boneres.2016.9
